RHAG (Rh-associated glycoprotein)
Signalling relations curated in SPIKE. Organism: Homo sapiens.

- Interacts with: CD47 (IP) [PMID 16189514]; ICAM4 (IP) [PMID 16189514]